One subsystem of iECS88_1305, a genome-scale metabolic model of Escherichia coli S88: 3 reactions and 3 genes.

- O-Acetyl-L-serine + Thiosulfate → Acetate + S-Sulfo-L-cysteine in the cytosol. O-acetyl-L-serine sulfhydrylase (EC 2.5.1.47), encoded by cysM [ECS88_2610]. Rhea 30891, 30893; KEGG R03132; MetaNetX MNXR95415.
- 2 Reduced glutathione + Hydrogen peroxide → Oxidized glutathione + 2 H2O in the cytosol. Glutathione peridoxase (EC 1.11.1.9), encoded by btuE [ECS88_1761]. Rhea 16833, 16836; KEGG R00274; MetaNetX MNXR100446.
- Agmatine [periplasm] + Putrescine [cytosol] ⇌ Agmatine [cytosol] + Putrescine [periplasm]. Agmatine/putrescine antiporter (periplasm), encoded by pheP [ECS88_0613]. MetaNetX MNXR95553.

Subsystem: Exchange